ModelSEED model template for core metabolism, version 6. Each reaction is followed by the functional roles that bring it into a model.

NAD + D-Malate => NADH + CO2 + Pyruvate (rxn00160; conditional)
  requires: D-malic enzyme (EC 1.1.1.83) OR D-malate dehydrogenase (decarboxylating) (EC 1.1.1.83)
NADH + H+ + Butyryl-CoA => NAD + CoA + Butanal (rxn00869; conditional)
Phosphate + Butyryl-CoA => CoA + Butanoylphosphate (rxn00871; conditional)
  requires: phosphotransbutyrylase (EC 2.3.1.19) OR phosphate butyryltransferase (EC 2.3.1.19)
ADP + Butanoylphosphate => ATP + Butyrate (rxn01236; conditional)
  requires: Butyrate kinase (EC 2.7.2.7)
NADH + H+ + Butanal => NAD + n-Butanol (rxn02527; conditional)
  requires: NADH-dependent butanol dehydrogenase A (EC 1.1.1.-) OR NADH-dependent butanol dehydrogenase B (EC 1.1.1.-) OR NADH-dependent butanol dehydrogenase
H+ + (S)-2-Acetolactate => CO2 + (R)-Acetoin (rxn15383; conditional)
  requires: Alpha-acetolactate decarboxylase (EC 4.1.1.5)
NAD + BDOH <=> NADH + H+ + (R)-Acetoin (rxn39373; conditional)
  requires: 2,3-butanediol dehydrogenase, S-alcohol forming, (R)-acetoin-specific (EC 1.1.1.4) OR 2,3-butanediol dehydrogenase, R-alcohol forming, (R)- and (S)-acetoin-specific (EC 1.1.1.4)
Acetate + Butyryl-CoA => Acetyl-CoA + Butyrate (rxn00875; conditional)
  requires: (Acetyl-CoA:acetoacetyl-CoA transferase, alpha subunit (EC 2.8.3.8) AND Acetyl-CoA:acetoacetyl-CoA transferase, beta subunit (EC 2.8.3.8)) OR Butyrate-acetoacetate CoA-transferase subunit A (EC 2.8.3.9) OR Butyrate-acetoacetate CoA-transferase subunit B (EC 2.8.3.9) OR Acyl-CoA:acetate CoA-transferase, alpha subunit (EC 2.8.3.8) OR Acyl-CoA:acetate CoA transferase (EC 2.8.3.8) OR Acyl-CoA:acetate CoA-transferase, beta subunit (EC 2.8.3.8) OR Acyl-CoA:acetate CoA transferase

The pathway above is Butanoate metabolism.